Relations of Homo sapiens MAP4K2 in HumanCyc, through Pathway Commons
Pathway Commons derived these pairs by rule from the database's reactions. Any PMIDs belong to those reactions, and may not test the pair.

MAP4K2 catalyses a step that follows the step catalysed by OGA [PMID 11788610].